FBLN1
Organism: Homo sapiens
Protein name: Fibulin-1

Receptors in cell-cell communication lists:
1. ITGB1 (Integrin beta-1): listed by CellTalkDB, Cellinker (via LIANA), ConnectomeDB2025, EMBRACE (via LIANA), LIANA consensus, LRdb, NicheNet v2, OmniPath ligrecextra, Ramilowski 2015, connectomeDB2020, iTALK; secreted ligand; literature supported; PMID 2527614
2. VCAN (Versican core protein): listed by Cellinker (via LIANA)